azelastine
organism not stated, Comparative Toxicogenomics Database, MeSH C020976

Azelastine results in decreased activity of protein:
- HRH1, HRH3 (PMID 21381763)

Interactions in context:
- CYP3A4 protein results in increased metabolism of azelastine (PMID 11231118)

Effects on cell and tissue processes:
- azelastine results in decreased histamine secretion mediated by immunoglobulin (PMID 2540229)
